Organism: Xanthomonas euvesicatoria pv. vesicatoria (strain 85-10) (Xanthomonas campestris pv. vesicatoria)

Sub-pathway: heme O from protoheme
Step 1 of 1: Protoheme IX farnesyltransferase, gene cyoE (XCV3997), UniProt Q3BND5, EC 2.5.1.141
  heme b + (2E,6E)-farnesyl diphosphate + H2O = Fe(II)-heme o + diphosphate [RHEA:28070]
  Location: Cell inner membrane; Multi-pass membrane protein
  Function: Converts heme B (protoheme IX) to heme O by substitution of the vinyl group on carbon 2 of heme B porphyrin ring with a hydroxyethyl farnesyl side group.
  Evidence for the pathway: by sequence model

Pathway: heme O biosynthesis (porphyrin-containing compound metabolism) in Xanthomonas euvesicatoria pv. vesicatoria (strain 85-10) (Xanthomonas campestris pv. vesicatoria).
